Organism: Pseudomonas aeruginosa PAO1
Source: PAMDB

Proteins
phenylalanine-4-hydroxylase phenylalanine 4-monooxygenase (phhA, PA0872)

Metabolites
Hydrogen ion; Water; NADH; NAD+; Oxygen; L-Phenylalanine; L-Tyrosine; 4α-hydroxy-tetrahydrobiopterin

Pathway: L-phenylalanine degradation I (aerobic) (PHENYLALANINE-DEG1-PWY)